A KEGG ortholog group

## Functional classification
- KEGG Orthology (KO) > Brite Hierarchies > Protein families: genetic information processing > Chromosome and associated proteins
- Chromosome and associated proteins > Eukaryotic type > Histone modification proteins > HDAC complexes > MiDAC complex

The ortholog described above: zinc finger protein 541
KEGG ortholog K26584
Symbol: ZNF541

## Genes in model organisms
- Homo sapiens (human): ZNF541
- Mus musculus (house mouse): Zfp541
- Rattus norvegicus (rat): Zfp541

## Cross-references
- GO: 0003714

## References
- Hao Y et al. Nuclear cGMP-dependent kinase regulates gene expression via activity-dependent recruitment of a conserved histone deacetylase complex. PLoS Genet 7:e1002065 (2011) PMID:21573134
